Gentamicin C (cpd11974) in ModelSEED biochemistry

formula C19H42N5O7R2, charge 5, mass 449.0; SMILES *[NH2+]C(*)[C@@H]1CC[C@@H]([NH3+])[C@H](O[C@H]2[C@H](O)[C@@H](O[C@@H]3OC[C@](C)(O)[C@H]([NH2+]C)[C@H]3O)[C@H]([NH3+])C[C@@H]2[NH3+])O1

Synonyms: gentamicin-C

KEGG C01918; MetaCyc GENTAMICIN-C

Consumed in:
- Acetyl-CoA + Gentamicin C <=> CoA + H+ + N3'-Acetylgentamicin C (rxn06478, EC 2.3.1.60, 2.3.1.81)
- Acetyl-CoA + Gentamicin C <=> CoA + H+ (rxn45201, EC 2.3.1.60)